Receptor: EDNRB
Organism: Homo sapiens
Protein name: Endothelin receptor type B

Ligands in cell-cell communication lists:
1. EDN3 (Endothelin-3): listed by Baccin 2019 (via LIANA), CellChatDB (via LIANA), CellChatDB v2, CellPhoneDB v5, CellTalkDB, Cellinker (via LIANA), ConnectomeDB2025, EMBRACE (via LIANA), Guide to Pharmacology (via LIANA), HPMR (via LIANA), ICELLNET (via LIANA), ICELLNET v2, Kirouac 2010 (via LIANA), LIANA consensus, LRdb, NicheNet v1, NicheNet v2, OmniPath ligrecextra, Pavlicev 2017, Qiao 2014, Ramilowski 2015, connectomeDB2020, iTALK; EDN signalling; secreted signaling; KEGG: hsa04080; Signaling by Endothelin; ligand-receptor; Vasoconstrictor peptide; secreted ligand; literature supported; stimulation; PMID 15629009, 8440682, 11982704, 8001160, 8086489, 7524189, 8460684, 8904635, 1713452, 2175397, 30413709, 7509919
2. EDN1 (Endothelin-1): listed by Baccin 2019 (via LIANA), CellCall (via LIANA), CellChatDB (via LIANA), CellChatDB v2, CellPhoneDB v5, CellTalkDB, Cellinker (via LIANA), ConnectomeDB2025, EMBRACE (via LIANA), ICELLNET (via LIANA), ICELLNET v2, LIANA consensus, LRdb, NicheNet v1, NicheNet v2, OmniPath ligrecextra, Pavlicev 2017, Ramilowski 2015, connectomeDB2020, iTALK; EDN signalling; secreted signaling; KEGG: hsa04080; Signaling by Endothelin; ligand-receptor; Vasoconstrictor peptide; secreted ligand; literature supported; predicted; stimulation; PMID 15629009, 8440682, 12972292, 1713452, 2175397, 7524189, 36882417, 16597412, 23597562, 37096326, 16713569
3. EDN2 (Endothelin-2): listed by Baccin 2019 (via LIANA), CellChatDB (via LIANA), CellChatDB v2, CellPhoneDB v5, CellTalkDB, Cellinker (via LIANA), ConnectomeDB2025, EMBRACE (via LIANA), ICELLNET v2, LIANA consensus, LRdb, NicheNet v1, NicheNet v2, OmniPath ligrecextra, Pavlicev 2017, Ramilowski 2015, connectomeDB2020, iTALK; EDN signalling; secreted signaling; KEGG: hsa04080; Signaling by Endothelin; ligand-receptor; Vasoconstrictor peptide; secreted ligand; inferred from the human pair; literature supported; predicted; PMID 15629009, 8440682, 14659083, 8001158, 2175397, 18199583
4. GNAI2 (Guanine nucleotide-binding protein G(i) subunit alpha-2): listed by CellTalkDB, EMBRACE (via LIANA), LIANA consensus, LRdb, OmniPath ligrecextra, Ramilowski 2015, iTALK; putative; PMID 32196115
5. GDNF (Glial cell line-derived neurotrophic factor): listed by CellTalkDB, LIANA consensus, LRdb, OmniPath ligrecextra, Ramilowski 2015, iTALK; putative; PMID 32196115
6. (-)-Morphine: listed by MetaLinksDB; metabolite binding; score 440
7. 2-Arachidonyl Glycerol ether: listed by MetaLinksDB; metabolite binding; score 205
8. AGT (Angiotensinogen): listed by NicheNet v1; predicted
9. ANXA1 (Annexin A1): listed by NicheNet v1; predicted
10. APP (Amyloid-beta precursor protein): listed by NicheNet v1; predicted
11. AVP (Vasopressin-neurophysin 2-copeptin): listed by NicheNet v1; predicted
12. Acetaldehyde: listed by MetaLinksDB; metabolite binding; score 386
13. Acetylcholine: listed by MetaLinksDB; metabolite activation; score 943
14. Adenosine: listed by MetaLinksDB; metabolite binding; score 487
15. Alfentanil: listed by MetaLinksDB; metabolite binding; score 273
16. Amitriptyline: listed by MetaLinksDB; metabolite binding; score 286
17. Amoxapine: listed by MetaLinksDB; metabolite binding; score 214
18. Amphetamine: listed by MetaLinksDB; metabolite binding; score 275
19. Anandamide: listed by MetaLinksDB; metabolite binding; score 281
20. CCK (Cholecystokinin): listed by NicheNet v1; predicted
21. Carvedilol: listed by MetaLinksDB; metabolite binding; score 274
22. Chlorpromazine: listed by MetaLinksDB; metabolite binding; score 267
23. Ciprofloxacin: listed by MetaLinksDB; metabolite binding; score 363
24. Clenbuterol: listed by MetaLinksDB; metabolite binding; score 276
25. Cyclohexylamine: listed by MetaLinksDB; metabolite binding; score 307
26. D-Mannose: listed by MetaLinksDB; metabolite binding; score 322
27. Desipramine: listed by MetaLinksDB; metabolite binding; score 280
28. Dopamine: listed by MetaLinksDB; metabolite binding; score 337
29. F2 (Prothrombin): listed by NicheNet v1; predicted
30. GAST (Gastrin): listed by NicheNet v1; predicted
31. GCG (Pro-glucagon): listed by NicheNet v1; predicted
32. GHRL (Appetite-regulating hormone): listed by NicheNet v1; predicted
33. GNRH1 (Progonadoliberin-1): listed by NicheNet v1; predicted
34. GRP (Gastrin-releasing peptide): listed by NicheNet v1; predicted
35. Glycine: listed by MetaLinksDB; metabolite binding; score 283
36. HCRT (Hypocretin neuropeptide precursor): listed by NicheNet v1; predicted
37. Histamine: listed by MetaLinksDB; metabolite binding; score 940; metabolite activation
38. KISS1 (Metastasis-suppressor KiSS-1): listed by NicheNet v1; predicted
39. KNG1 (Kininogen-1): listed by NicheNet v1; predicted
40. NMB (Neuromedin-B): listed by NicheNet v1; predicted
41. NMS (Neuromedin-S): listed by NicheNet v1; predicted
42. NMU (Neuromedin-U): listed by NicheNet v1; predicted
43. NPFF (Pro-FMRFamide-related neuropeptide FF): listed by NicheNet v1; predicted
44. NPS (Neuropeptide S): listed by NicheNet v1; predicted
45. NTS (Neurotensin/neuromedin N): listed by NicheNet v1; predicted
46. Norepinephrine: listed by MetaLinksDB; metabolite binding; score 957
47. Nortriptyline: listed by MetaLinksDB; metabolite binding; score 286
48. OXT (Oxytocin-neurophysin 1 proprotein): listed by NicheNet v1; predicted
49. Oxymetazoline: listed by MetaLinksDB; metabolite binding; score 270
50. PA(16:0/16:0): listed by MetaLinksDB; metabolite binding; score 322
51. PE(16:0/16:0): listed by MetaLinksDB; metabolite binding; score 322
52. PMCH (Pro-MCH): listed by NicheNet v1; predicted
53. PROK1 (Prokineticin-1): listed by NicheNet v1; predicted
54. PROK2 (Prokineticin-2): listed by NicheNet v1; predicted
55. Palmitic acid: listed by MetaLinksDB; metabolite binding; score 945; metabolite activation
56. Polyoxyethylene 40 monostearate: listed by MetaLinksDB; metabolite binding; score 287
57. Prazosin: listed by MetaLinksDB; metabolite binding; score 366
58. Prostaglandin E1: listed by MetaLinksDB; metabolite binding; score 418
59. Prostaglandin E2: listed by MetaLinksDB; metabolite binding; score 945
60. QRFP (Orexigenic neuropeptide QRFP): listed by NicheNet v1; predicted
61. Retinal: listed by MetaLinksDB; metabolite binding; score 322
62. SAA1 (Serum amyloid A-1 protein): listed by NicheNet v1; predicted
63. Serotonin: listed by MetaLinksDB; metabolite binding; score 928
64. TAC1 (Protachykinin-1): listed by NicheNet v1; predicted
65. TAC3 (Tachykinin-3): listed by NicheNet v1; predicted
66. TRH (Pro-thyrotropin-releasing hormone): listed by NicheNet v1; predicted
67. Tamsulosin: listed by MetaLinksDB; metabolite binding; score 325
68. Thioproperazine: listed by MetaLinksDB; metabolite binding; score 275
69. Thromboxane A2: listed by MetaLinksDB; metabolite inhibition; score 959
70. Thymidine: listed by MetaLinksDB; metabolite binding; score 266
71. Trazodone: listed by MetaLinksDB; metabolite binding; score 209
72. Trehalose: listed by MetaLinksDB; metabolite binding; score 322
73. UTS2 (Urotensin-2): listed by NicheNet v1; predicted
74. UTS2B (Urotensin-2B): listed by NicheNet v1; predicted
75. Uridine 5'-diphosphate: listed by MetaLinksDB; metabolite binding; score 917
76. Valsartan: listed by MetaLinksDB; metabolite binding; score 417; metabolite activation
77. XCL1 (Lymphotactin): listed by NicheNet v1; predicted
78. XCL2 (Cytokine SCM-1 beta): listed by NicheNet v1; predicted
79. beta-Ionone: listed by MetaLinksDB; metabolite binding; score 322
80. endothelin 3 (EDN3): listed by Kirouac 2010